# NRGN
Organism: Homo sapiens
Identifier: Q92686
Protein name: Neurogranin

Regulation collected from pathway and interaction resources:
PRKCG (Protein kinase C gamma type) activates NRGN [HPRD, PhosphoPoint, PhosphoSite, REACH, SIGNOR, iPTMnet, phosphoELM; PMID 8080473, 21489406]
PRKCA (Protein kinase C alpha type) activates NRGN [HPRD, PhosphoPoint, PhosphoSite, SIGNOR, iPTMnet, phosphoELM; PMID 8080473]
PRKCB (Protein kinase C beta type) activates NRGN [HPRD, PhosphoPoint, PhosphoSite, SIGNOR, iPTMnet, phosphoELM; PMID 8080473]
Signalling regulators without a cited paper, each acts on NRGN: PRKCD, PRKCE [HPRD, PhosphoSite, phosphoELM]
hsa-miR-4262 targets the mRNA of NRGN [miRTarBase; PMID 32543324]
Phosphorylation at Ser36 by PRKCG [HPRD, KEA, PhosphoSite, REACH, SIGNOR, phosphoELM; PMID 8080473, 21489406]; PRKCA [HPRD, KEA, PhosphoSite, SIGNOR, phosphoELM; PMID 8080473]; PRKCB [HPRD, KEA, PhosphoSite, SIGNOR, phosphoELM; PMID 8080473]; PRKCD [HPRD, PhosphoSite, phosphoELM]; PRKCE [HPRD, PhosphoSite, phosphoELM]

Intercellular roles and location: intracellular